Pathway: L-histidine biosynthesis
Organism: Nitrobacter winogradskyi (strain ATCC 25391 / DSM 10237 / CIP 104748 / NCIMB 11846 / Nb-255)

Class: Amino-acid biosynthesis

Sub-pathway: L-histidine from 5-phospho-alpha-D-ribose 1-diphosphate
Step 1 of 9: ATP phosphoribosyltransferase, gene hisG (Nwi_2566), UniProt Q3SPH2, EC 2.4.2.17
  1-(5-phospho-beta-D-ribosyl)-ATP + diphosphate = 5-phospho-alpha-D-ribose 1-diphosphate + ATP [RHEA:18473]
  Cofactors: Mg(2+)
  Regulation: Feedback inhibited by histidine.
  Location: Cytoplasm
  Function: Catalyzes the condensation of ATP and 5-phosphoribose 1-diphosphate to form N'-(5'-phosphoribosyl)-ATP (PR-ATP). Has a crucial role in the pathway because the rate of histidine biosynthesis seems to be controlled primarily by regulation of HisG enzymatic activity.
  Evidence for the pathway: by sequence model
Step 2 of 9: Phosphoribosyl-ATP pyrophosphatase, gene hisE (Nwi_0121), UniProt Q3SWF2, EC 3.6.1.31
  1-(5-phospho-beta-D-ribosyl)-ATP + H2O = 1-(5-phospho-beta-D-ribosyl)-5'-AMP + diphosphate + H(+) [RHEA:22828]
  Location: Cytoplasm
  Evidence for the pathway: by sequence model
Step 3 of 9: Phosphoribosyl-AMP cyclohydrolase, gene hisI (Nwi_1330), UniProt Q3ST00, EC 3.5.4.19
  1-(5-phospho-beta-D-ribosyl)-5'-AMP + H2O = 1-(5-phospho-beta-D-ribosyl)-5-[(5-phospho-beta-D-ribosylamino)methylideneamino]imidazole-4-carboxamide [RHEA:20049]
  Cofactors: Mg(2+), Zn(2+)
  Location: Cytoplasm
  Function: Catalyzes the hydrolysis of the adenine ring of phosphoribosyl-AMP.
  Evidence for the pathway: by sequence model
Step 4 of 9: 1-(5-phosphoribosyl)-5-[(5-phosphoribosylamino)methylideneamino] imidazole-4-carboxamide isomerase, gene hisA (Nwi_0123), UniProt Q3SWF0, EC 5.3.1.16
  1-(5-phospho-beta-D-ribosyl)-5-[(5-phospho-beta-D-ribosylamino)methylideneamino]imidazole-4-carboxamide = 5-[(5-phospho-1-deoxy-D-ribulos-1-ylimino)methylamino]-1-(5-phospho-beta-D-ribosyl)imidazole-4-carboxamide [RHEA:15469]
  Location: Cytoplasm
  Evidence for the pathway: by sequence model
Step 5 of 9: Imidazole glycerol phosphate synthase subunit HisF, gene hisF (Nwi_0122), UniProt Q3SWF1, EC 4.3.2.10
  5-[(5-phospho-1-deoxy-D-ribulos-1-ylimino)methylamino]-1-(5-phospho-beta-D-ribosyl)imidazole-4-carboxamide + L-glutamine = D-erythro-1-(imidazol-4-yl)glycerol 3-phosphate + 5-amino-1-(5-phospho-beta-D-ribosyl)imidazole-4-carboxamide + L-glutamate + H(+) [RHEA:24793]
  Location: Cytoplasm
  Function: IGPS catalyzes the conversion of PRFAR and glutamine to IGP, AICAR and glutamate. The HisF subunit catalyzes the cyclization activity that produces IGP and AICAR from PRFAR using the ammonia provided by the HisH subunit.
  Evidence for the pathway: by sequence model
Step 5 of 9: Imidazole glycerol phosphate synthase subunit HisH 1, gene hisH1 (Nwi_0124), UniProt Q3SWE9, EC 4.3.2.10, 3.5.1.2
  5-[(5-phospho-1-deoxy-D-ribulos-1-ylimino)methylamino]-1-(5-phospho-beta-D-ribosyl)imidazole-4-carboxamide + L-glutamine = D-erythro-1-(imidazol-4-yl)glycerol 3-phosphate + 5-amino-1-(5-phospho-beta-D-ribosyl)imidazole-4-carboxamide + L-glutamate + H(+) [RHEA:24793]
  L-glutamine + H2O = L-glutamate + NH4(+) [RHEA:15889]
  Location: Cytoplasm
  Evidence for the pathway: by sequence model
Step 5 of 9: Imidazole glycerol phosphate synthase subunit HisH 2, gene hisH2 (Nwi_2391), UniProt Q3SPZ6, EC 4.3.2.10, 3.5.1.2
  5-[(5-phospho-1-deoxy-D-ribulos-1-ylimino)methylamino]-1-(5-phospho-beta-D-ribosyl)imidazole-4-carboxamide + L-glutamine = D-erythro-1-(imidazol-4-yl)glycerol 3-phosphate + 5-amino-1-(5-phospho-beta-D-ribosyl)imidazole-4-carboxamide + L-glutamate + H(+) [RHEA:24793]
  L-glutamine + H2O = L-glutamate + NH4(+) [RHEA:15889]
  Location: Cytoplasm
  Function: IGPS catalyzes the conversion of PRFAR and glutamine to IGP, AICAR and glutamate. The HisH subunit provides the glutamine amidotransferase activity that produces the ammonia necessary to HisF for the synthesis of IGP and AICAR.
  Evidence for the pathway: by sequence model
Step 6 of 9: Imidazoleglycerol-phosphate dehydratase, gene hisB (Nwi_0126), UniProt Q3SWE7, EC 4.2.1.19
  D-erythro-1-(imidazol-4-yl)glycerol 3-phosphate = 3-(imidazol-4-yl)-2-oxopropyl phosphate + H2O [RHEA:11040]
  Location: Cytoplasm
  Evidence for the pathway: by sequence model
Step 7 of 9: Histidinol-phosphate aminotransferase, gene hisC (Nwi_0583), UniProt Q3SV41, EC 2.6.1.9
  L-histidinol phosphate + 2-oxoglutarate = 3-(imidazol-4-yl)-2-oxopropyl phosphate + L-glutamate [RHEA:23744]
  Cofactors: pyridoxal 5'-phosphate
  Evidence for the pathway: by sequence model
Step 9 of 9: Histidinol dehydrogenase, gene hisD (Nwi_0247), UniProt Q3SW26, EC 1.1.1.23
  L-histidinol + 2 NAD(+) + H2O = L-histidine + 2 NADH + 3 H(+) [RHEA:20641]
  Cofactors: Zn(2+)
  Function: Catalyzes the sequential NAD-dependent oxidations of L-histidinol to L-histidinaldehyde and then to L-histidine.
  Evidence for the pathway: by sequence model
